Relations of Homo sapiens SLC2A7 in Comparative Toxicogenomics Database, through Pathway Commons

SLC2A7 is affected by Arsenic [PMID 25304211]; Resveratrol [PMID 23557933]; aflatoxin B1 [PMID 30157460]; benzo[a]pyrene [PMID 27901495]; benzo[e]pyrene [PMID 30157460]; methapyrilene [PMID 30157460].